MNXR167627: RXN-12994.c.araexp.NADP_NADPH

Reaction: H(+) (MNXM1) + NADPH (MNXM738702) + (11Z,14Z,17Z)-3-oxoeicosatrienoyl-CoA (MNXM97402) = NADP(+) (MNXM5) + (3R)-hydroxy-(11Z,14Z,17Z)-eicosatrienoyl-CoA (MNXM97394)
Mass and charge balanced.
Compounds:
- H(+) (MNXM1; mnx:PROTON), H, charge 1, SMILES [H+]
- NADPH (MNXM738702; chebi:57783), C21H26N7O17P3, charge -4, SMILES NC(=O)C1=CN([C@@H]2O[C@H](COP(=O)([O-])OP(=O)([O-])OC[C@H]3O[C@@H](N4C=NC5=C4N=CN=C5N)[C@H](OP(=O)([O-])[O-])[C@@H]3O)[C@@H](O)[C@H]2O)C=CC1
- (11Z,14Z,17Z)-3-oxoeicosatrienoyl-CoA (MNXM97402; chebi:74054), C41H62N7O18P3S, charge -4, SMILES CC/C=C\C/C=C\C/C=C\CCCCCCCC(=O)CC(=O)SCCNC(=O)CCNC(=O)[C@H](O)C(C)(C)COP(=O)([O-])OP(=O)([O-])OC[C@H]1O[C@@H](N2C=NC3=C2N=CN=C3N)[C@H](O)[C@@H]1OP(=O)([O-])[O-]
- NADP(+) (MNXM5; chebi:58349), C21H25N7O17P3, charge -3, SMILES NC(=O)C1=CC=C[N+]([C@@H]2O[C@H](COP(=O)([O-])OP(=O)([O-])OC[C@H]3O[C@@H](N4C=NC5=C4N=CN=C5N)[C@H](OP(=O)([O-])[O-])[C@@H]3O)[C@@H](O)[C@H]2O)=C1
- (3R)-hydroxy-(11Z,14Z,17Z)-eicosatrienoyl-CoA (MNXM97394; chebi:76455), C41H64N7O18P3S, charge -4, SMILES CC/C=C\C/C=C\C/C=C\CCCCCCC[C@@H](O)CC(=O)SCCNC(=O)CCNC(=O)[C@H](O)C(C)(C)COP(=O)([O-])OP(=O)([O-])OC[C@H]1O[C@@H](N2C=NC3=C2N=CN=C3N)[C@H](O)[C@@H]1OP(=O)([O-])[O-]
EC numbers: 1.1.1.100 (3-oxoacyl-[acyl-carrier-protein] reductase)

The same reaction in each source database:
- Rhea 39435: (11Z,14Z,17Z)-3-oxoeicosatrienoyl-CoA + NADPH + H(+) = (3R)-hydroxy-(11Z,14Z,17Z)-eicosatrienoyl-CoA + NADP(+)
- ModelSEED rxn37724 (RXN-12994.c.araexp.NADP_NADPH): NADPH + H+ + 3-oxo-eicosatrienoyl-CoA = NADP + 3-hydroxy-eicosatrienoyl-CoA
